# Phosphatidylcholine Biosynthesis PC(9D5/13D5) (SMP0030279, PW031161)

Organism: Homo sapiens
Category: Metabolite Pathway / Metabolic

## Reactions and transport
1. PS(9D5/13D5) => Carbon dioxide + PE(9D5/13D5); catalyst: Phosphatidylserine decarboxylase proenzyme (PISD)
2. S-Adenosylmethionine + PE(9D5/13D5) => S-Adenosylhomocysteine + PE-NMe(9D5/13D5); catalyst: Phosphatidylethanolamine N-methyltransferase (PEMT)
3. PE-NMe(9D5/13D5) + S-Adenosylmethionine => S-Adenosylhomocysteine + PE-NMe2(9D5/13D5); catalyst: Phosphatidylethanolamine N-methyltransferase (PEMT); EC 2.1.1.71
4. S-Adenosylmethionine + PE-NMe2(9D5/13D5) => S-Adenosylhomocysteine + PC(9D5/13D5); catalyst: Phosphatidylethanolamine N-methyltransferase (PEMT); EC 2.1.1.71
5. Ethanolamine + Adenosine triphosphate => Adenosine diphosphate + Hydrogen Ion + O-Phosphoethanolamine; catalyst: Choline kinase alpha (CHKA); EC 2.7.1.82
6. Cytidine triphosphate + O-Phosphoethanolamine => CDP-Ethanolamine + Pyrophosphate; catalyst: Ethanolamine-phosphate cytidylyltransferase (PCYT2); EC 2.7.7.14
7. DG(9D5/13D5/0:0) + CDP-Ethanolamine => Cytidine monophosphate + PE(9D5/13D5); catalyst: Choline/ethanolaminephosphotransferase 1 (CEPT1)
8. Choline + Adenosine triphosphate => Adenosine diphosphate + Phosphorylcholine; catalyst: Choline kinase alpha (CHKA)
9. Cytidine triphosphate + Phosphorylcholine => CDP-Choline + Pyrophosphate; catalyst: Choline-phosphate cytidylyltransferase A (PCYT1A); EC 2.7.7.15
10. DG(9D5/13D5/0:0) + CDP-Choline => Cytidine monophosphate + PC(9D5/13D5) + Hydrogen Ion; catalyst: Choline/ethanolaminephosphotransferase 1 (CEPT1)

## Proteins
Phosphatidylethanolamine N-methyltransferase (PEMT, Q9UBM1); Phosphatidylserine decarboxylase proenzyme (PISD, Q9UG56); Ethanolamine-phosphate cytidylyltransferase (PCYT2, Q99447); Choline/ethanolaminephosphotransferase 1 (CEPT1, Q9Y6K0); Choline kinase alpha (CHKA, P35790); Choline-phosphate cytidylyltransferase A (PCYT1A, P49585)

## Metabolites
Adenosine diphosphate; Adenosine triphosphate; CDP-Choline; CDP-Ethanolamine; Carbon dioxide; Choline; Cytidine monophosphate; Cytidine triphosphate; DG(9D5/13D5/0:0); Ethanolamine; Hydrogen Ion; O-Phosphoethanolamine; PC(9D5/13D5); PE(9D5/13D5); PE-NMe(9D5/13D5); PE-NMe2(9D5/13D5); PS(9D5/13D5); Phosphorylcholine; Pyrophosphate; S-Adenosylhomocysteine; S-Adenosylmethionine

## Description
Phosphatidylcholines (PC) are a class of phospholipids that incorporate a phosphocholine headgroup into a diacylglycerol backbone. They are the most abundant phospholipid in eukaryotic cell membranes and has both structural and signalling roles. In eukaryotes, there exist two phosphatidylcholine biosynthesis pathways: the Kennedy pathway and the methylation pathway. The Kennedy pathway begins with the direct phosphorylation of free choline into phosphocholine followed by conversion into CDP-choline and subsequently phosphatidylcholine. It is the major synthesis route in animals. The methylation pathway involves the 3 successive methylations of phosphatidylethanolamine to form phosphatidylcholine. The first reaction of the Kennedy pathway involves the cytosol-localized enzyme choline/ethanolamine kinase catalyzing the conversion of choline into phosphocholine. Second, choline-phosphate cytidylyltransferase, localized to the endoplasmic reticulum membrane, catalyzes the conversion of phosphocholine to CDP-choline. Last, choline/ethanolaminephosphotransferase catalyzes phosphatidylcholine biosynthesis from CDP-choline. It requires either magnesium or manganese ions as cofactors. A parallel Kennedy pathway forms phosphatidylethanolamine from ethanolamine - the only difference being a different enzyme, ethanolamine-phosphate cytidylyltransferase, catalyzing the second step. Phosphatidylethanolamine is also synthesized from phosphatidylserine in the mitochondrial membrane by phosphatidylserine decarboxylase. Phosphatidylethanolamine funnels into the methylation pathway in which phosphatidylethanolamine N-methyltransferase (PEMT) then catalyzes three sequential N-methylation steps to convert phosphatidylethanolamine to phosphatidylcholine. PEMT uses S-adenosyl-L-methionine as a methyl donor.

## References
PMID 19915674, PMID 22791820, PMID 10893425, PMID 24387990, PMID 24387991, PMID 7918629, PMID 9083101, PMID 14702039